Kinetic measurements of one enzymatic reaction
Amycolatopsis orientalis: dTDP-4-dehydrorhamnose 3,5-epimerase (EC 5.1.3.13).
  forward direction; pH 7.5, 21 °C; kcat 0.08 ± 0.01 s^-1, concentration(unknown compound) 1.25e-05 M, kcat/Km(dTDP-4-dehydro-6-deoxy-D-glucose) 330 M^-1 s^-1, Km(dTDP-4-dehydro-6-deoxy-D-glucose) 0.00027 ± 3e-05 M
Aneurinibacillus thermoaerophilus: dTDP-4-dehydrorhamnose 3,5-epimerase (EC 5.1.3.13), rmlC (Q93F86). Source: Homologs of the Rml enzymes from Salmonella enterica are responsible for dTDP-beta-L-rhamnose biosynthesis in the gram-positive thermophile Aneurinibacillus thermoaerophilus DSM 10155 (PMID 12147463).
  forward direction; rate law Michaelis-Menten; recombinant; pH 7, 25 °C; Km(dTDP-4-dehydro-6-deoxy-D-glucose) 6.2e-05 ± 6.3e-06 M, concentration(dTDP-4-dehydro-6-deoxy-D-glucose) 1.8e-05 to 0.00027 M, concentration(unknown compound) 1.66e-08 M, kcat 2 ± 0.67 s^-1
Salmonella typhimurium: dTDP-4-dehydrorhamnose 3,5-epimerase (EC 5.1.3.13), rfbC (P26394). Source: Characterization of dTDP-4-dehydrorhamnose 3,5-epimerase and dTDP-4-dehydrorhamnose reductase, required for dTDP-L-rhamnose biosynthesis in Salmonella enterica serovar Typhimurium LT2 (PMID 10455186).
  forward direction; rate law Michaelis-Menten; recombinant; pH 7, 25 °C; concentration(unknown compound) 1.66e-08 M, concentration(dTDP-4-dehydro-6-deoxy-D-glucose) 3.6e-11 to 3.6e-10 M, kcat 39 ± 6.6 s^-1, Km(dTDP-4-dehydro-6-deoxy-D-glucose) 0.00071 ± 0.00017 M
Streptococcus entericus: dTDP-4-dehydrorhamnose 3,5-epimerase (EC 5.1.3.13).
  forward direction; pH 7.5, 21 °C; Km(dTDP-4-dehydro-6-deoxy-D-glucose) 8.1e-05 ± 8e-06 M, concentration(unknown compound) 2.9e-08 M, kcat/Km(dTDP-4-dehydro-6-deoxy-D-glucose) 2.36e+05 M^-1 s^-1, kcat 19.2 ± 0.5 s^-1
Streptococcus suis: dTDP-4-dehydrorhamnose 3,5-epimerase (EC 5.1.3.13), rmlC (Q8GIQ0). Source: The position of a key tyrosine in dTDP-4-Keto-6-deoxy-D-glucose-5-epimerase (EvaD) alters the substrate profile for this RmlC-like enzyme (PMID 15159413).
  forward direction; pH 7.5, 21 °C; kcat 10.4 ± 0.3 s^-1, concentration(unknown compound) 2.7e-08 M, kcat/Km(dTDP-4-dehydro-6-deoxy-D-glucose) 3.57e+05 M^-1 s^-1, Km(dTDP-4-dehydro-6-deoxy-D-glucose) 2.9e-05 ± 3e-06 M

Reaction: dTDP-4-dehydro-6-deoxy-D-glucose <-> dTDP-4-dehydro-beta-L-rhamnose (SABIO-RK)